9 reactions in ModelSEED biochemistry, ordered through shared intermediates.

1. H2O + Pyridoxal phosphate => Phosphate + Pyridoxal
  pyridoxal-5'-phosphate phosphohydrolase, rxn00123; EC 3.1.3.74; dG'0 -2.9 +/- 0.5 kcal/mol (eQuilibrator)
2. ATP + Pyridoxal <=> ADP + Pyridoxal phosphate + H+
  ATP:pyridoxal 5'-phosphotransferase, rxn00124; EC 2.7.1.35; dG'0 -3.4 +/- 0.5 kcal/mol (eQuilibrator)
3. H2O + O2 + Pyridoxamine phosphate => NH3 + Pyridoxal phosphate + H2O2
  Pyridoxamine-5'-phosphate:oxygen oxidoreductase (deaminating), rxn00208; EC 1.4.3.5
4. O2 + Pyridoxine phosphate => Pyridoxal phosphate + H2O2
  Pyridoxine 5-phosphate:oxygen oxidoreductase, rxn00209; EC 1.4.3.5
5. NADP + Pyridoxol <=> NADPH + H+ + Pyridoxal
  Pyridoxine:NADP+ 4-oxidoreductase, rxn01249; EC 1.1.1.65; dG'0 5.2 +/- 3.1 kcal/mol (openTECR)
6. ATP + Pyridoxol <=> ADP + H+ + Pyridoxine phosphate
  ATP:pyridoxine 5'-phosphotransferase, rxn01396; EC 2.7.1.-, 2.7.1.35; dG'0 -2.1 +/- 0.6 kcal/mol (eQuilibrator)
7. H2O + Pyridoxine phosphate => Phosphate + Pyridoxol
  pyridoxine-5'-phosphate phosphohydrolase, rxn01398; EC 3.1.3.74; dG'0 -4.1 +/- 0.6 kcal/mol (eQuilibrator)
8. ATP + PM <=> ADP + H+ + Pyridoxamine phosphate
  ATP:pyridoxal 5'-phosphotransferase, rxn01807; EC 2.7.1.35; dG'0 -2.6 +/- 0.7 kcal/mol (eQuilibrator)
9. H2O + Pyridoxamine phosphate => Phosphate + PM
  pyridoxamine-5'-phosphate phosphohydrolase, rxn01808; EC 3.1.3.74; dG'0 -3.7 +/- 0.7 kcal/mol (eQuilibrator)

The MetaCyc pathway above is pyridoxal 5'-phosphate salvage II (plants).
Classes: Vitamin B6 Biosynthesis; Vitamin Biosynthesis; Cofactor, Prosthetic Group, Electron Carrier, and Vitamin Biosynthesis
Contains: pyridoxal 5'-phosphate salvage I